# Hyaluronan and proteoglycan link protein 2 (gene HAPLN2, UniProt Q0VD13, BMDBP02227)

Organism: Bos taurus
Type: enzyme
General function: Involved in hyaluronic acid binding

## Associated metabolites
Hyaluronic acid; Hyaluronan